Organism: Homo sapiens

Causal relations, from stimulus to outcome:
SHH (Sonic hedgehog protein) down-regulates the activity of PTCH1 by binding.
  Evidence (PMID 14556242; Homo sapiens): In the responding cell, active Hedgehog binds to its receptor Patched, a 12-pass transmembrane protein, which frees Smoothened, an adjacent 7-pass transmembrane protein, for downstream signaling.Thus, a balance is created by the antagonism of Hedgehog and Patched, whose relative concentrations alternate with respect to each other.
  Evidence (PMID 15618519; Homo sapiens): Binding of sonic hedgehog (shh) to patched (ptc) relieves the latter's tonic smoothened (smo), a receptor that spans the cell membrane seven times. .Ptch Exists in vertebrates as two isoforms, ptch1 and ptch2, which seem to be equivalent in terms of binding the three hh isoforms.
  Evidence (PMID 9811851; Homo sapiens, skin): Biochemical analysis of ptch and ptch2 shows that they both bind to all hedgehog family members with similar affinity and that they can form a complex with smo.Current models suggest that binding of Shh to PTCH prevents the normal inhibition of the seven-transmembrane-protein Smoothened (SMO) by PTCH.

SHH up-regulates the activity of SMO (indirect).
  Evidence (PMID 16885213; Mus musculus): Binding of Hh to Ptch relieves the repression of Smo, allowing Smo to signal.

PTCH1 (Protein patched homolog 1) down-regulates the activity of SMO by binding.
  Evidence (PMID 12192414; Homo sapiens, medulloblastoma cell, basal cell carcinoma cell): We show that free Ptc (unbound by Hh) acts sub-stoichiometrically to suppress Smo activity and thus is critical in specifying the level of pathway activity.
  Evidence (PMID 14556242; Homo sapiens): In the responding cell, active Hedgehog binds to its receptor Patched, a 12-pass transmembrane protein, which frees Smoothened, an adjacent 7-pass transmembrane protein, for downstream signaling.Thus, a balance is created by the antagonism of Hedgehog and Patched, whose relative concentrations alternate with respect to each other.

SMO (Protein smoothened) up-regulates the activity of GATA3.
  Evidence (PMID 17139329): That GATA is a downstream effector of the hedgehog pathway.

SMO increases the expression of TIMP3 by transcriptional regulation (indirect).
  Evidence (PMID 28709001; Mus musculus): We identified that ciliary Hh signaling in FAPs regulates expression of Timp3. Future experiments will determine whether Timp3 is a direct or indirect target of Hh signaling.

SMO up-regulates the activity of GATA2 (indirect).
  Evidence (PMID 16399502; Mus musculus, 3T3-L1 cell): In mammalian models [...] Hh signaling also inhibits mammalian adipogenesis. Hh signals elicit this function early in adipogenesis, upstream of PPARγ, potentially diverting preadipocytes as well as multipotent mesenchymal prescursors away from adipogenesis and toward osteogenesis. Hh may elicit these effects by inducing the expression of antiadipogenic transcription factors such as Gata2.

GATA2 (Endothelial transcription factor GATA-2) increases the expression of GATA2 by transcriptional regulation (indirect).
  Evidence (PMID 27545880; Homo sapiens): GATA-2 phosphorylation facilitates GATA-2 chromatin occupancy at GATA-2 target genes. GATA-2 stimulates GATA2 transcription through positive autoregulation

GATA2 down-regulates the activity of PPARG.
  Evidence (PMID 20510530; Homo sapiens): GATA2 interacts directly with PPARG and C/EBP a , which may deplete PPARG involved in the promotion of adipogenesis

GATA2 down-regulates Adipogenesis (phenotype) (indirect).
  Evidence (PMID 11021798; Mus musculus): Constitutive gata-2 and gata-3 expression suppressed adipocyte differentiation and trapped cells at the preadipocyte stage.

GATA2 down-regulates the quantity of PPARG by transcriptional regulation.
  Evidence (PMID 19772889; Homo sapiens): These findings indicate that fatty marrow replacement in AA patients can be explained by downregulation of GATA-2 and overexpression of PPARgamma in MSCs. Decreased expression of GATA-2 might be responsible for the pathogenesis and development of the clinical features of the disease.

GATA3 (Trans-acting T-cell-specific transcription factor GATA-3) up-regulates GATA3.
  Evidence (PMID 16386358; Homo sapiens): Experimental data indeed supports the existence of a positive circuit involvingGATA-3 that excludes IL-4 and STAT-6, specifically in mouse cells

GATA3 down-regulates CEBPB by binding.
  Evidence (PMID 15632071; Mus musculus): In the present study, we demonstrate that both gata-2 and gata-3 form protein complexes with ccaat/enhancer binding protein alpha (c/ebpalpha) and c/ebpbeta, members of a family of transcription factors that are integral to adipogenesis. []the interaction between gata and c/ebp factors is critical for the ability of gata to suppress adipocyte differentiation.

GATA3 down-regulates PPARG by transcriptional regulation (indirect).
  Evidence (PMID 15632071; Homo sapiens): Constitutive expression of both gata-2 and gata-3 suppressed adipocyte differentiation, partially through direct binding to the peroxisome proliferator-activated receptor gamma (ppargamma) promoter and suppression of its basal activity

GATA3 represses the expression of PPARG by transcriptional regulation (indirect).
  Evidence (PMID 15632071; Mus musculus): Constitutive expression of both gata-2 and gata-3 suppressed adipocyte differentiation, partially through direct binding to the peroxisome proliferator-activated receptor gamma (ppargamma) promoter and suppression of its basal activity

GATA3 down-regulates Adipogenesis (phenotype) (indirect).
  Evidence (PMID 11021798; Mus musculus): Constitutive gata-2 and gata-3 expression suppressed adipocyte differentiation and trapped cells at the preadipocyte stage.

TIMP3 (Metalloproteinase inhibitor 3) down-regulates the activity of Adipogenesis (phenotype) (indirect).
  Evidence (PMID 28709001; Mus musculus, muscle stem cell): Hh signaling through FAP cilia regulated the expression of TIMP3, a secreted metalloproteinase inhibitor, that inhibited MMP14 to block adipogenesis. A pharmacological mimetic of TIMP3 blocked the conversion of FAPs into adipocytes

TIMP3 down-regulates the activity of MMP14 by binding.
  Evidence (PMID 28709001; Mus musculus, muscle stem cell): FAP cilia regulated the expression of TIMP3, a secreted metalloproteinase inhibitor, that inhibited MMP14 to block adipogenesis.

CEBPB (CCAAT/enhancer-binding protein beta) up-regulates Adipogenesis (phenotype) (indirect).
  Evidence (PMID 11884404): Overexpression and ribozyme-mediated targeting of transcriptional coactivators CREB-binding protein and p300 revealed their indispensable roles in adipocyte differentiation through the regulation of peroxisome proliferator-activated receptor gamma.
  Evidence (PMID 25451943; Mus musculus, 3T3-L1 cell): Adipogenesis is controlled by a transcriptional cascade composed of a large number of transcriptional factors, among which CCAAT/enhancer-binding protein (C/EBP) β plays an essential role.

CEBPB up-regulates the quantity of PPARG by transcriptional regulation.
  Evidence (PMID 16431920; Mus musculus): These data suggest that c/CEBP beta activates a single unified pathway of adipogenesis involving its stimulation of PPARgamma expression, which then activates C/EBP alpha expression by dislodging HDAC1 from the promoter for degradation in the proteasome
  Evidence (PMID 7557387; Mus musculus): Induction of C/EBP beta DNA-binding activity in NIH-3T3 beta 2 cells exposed to dexamethasone in the presence of insulin and fetal bovine serum activates the expression of an adipocyte-specific nuclear hormone receptor, PPAR gamma, that stimulates the conversion of these fibroblasts into committed preadipocytes

PPARG (Peroxisome proliferator-activated receptor gamma) up-regulates Adipogenesis (phenotype) (indirect).
  Evidence (PMID 16150867; Mus musculus): Adipocyte differentiation is regulated largely through the actions of the peroxisome proliferator-activated receptor (PPAR) gamma nuclear receptor

MMP14 (Matrix metalloproteinase-14) up-regulates Adipogenesis (phenotype) (indirect).
  Evidence (PMID 28709001; Mus musculus): MMP14 Promotes Adipogenesis Downstream of or in Parallel to TIMP3

Genes: CEBPB, GATA2, GATA3, MMP14, PPARG, PTCH1, SHH, SMO, TIMP3

Pathway: FAP: SHH
SIGNOR pathway: SIGNOR-FapSHH

Sonic Hedgehog signaling pathway regulates developmental processes by modulating the expression of downstream target genes: Sonic Hedgehog protein leads to the activation of Smoothened (SMO) - a seven-transmembrane protein - through the inhibition of Patched Receptor (Ptch1). Then, SMO activates the expression of GATA2 that is an important anti-adipogenic transcription factor, which binds and inhibits the peroxisome proliferator-activated receptor γ (PPARγ) promoter.